Tamoxifen
organism not stated, Comparative Toxicogenomics Database, MeSH D013629

Tamoxifen binds to protein:
- ABCB1 (PMID 7808368)
- AR (PMID 25349334)
- ESR1 (PMID 16010412)

Tamoxifen results in increased expression of:
- ESR1 (PMID 19528477)
- TGFB1 (PMID 8653321)

Interactions in context:
- ABCG2 affects the susceptibility to Tamoxifen (PMID 24169358)
- CYP2D6 protein results in increased hydroxylation of Tamoxifen (PMID 26530625)
- [CYP2D6 protein results in increased hydroxylation of Tamoxifen] which results in increased abundance of afimoxifene (PMID 26530625)
- Tamoxifen binds to and results in decreased activity of ESR1 protein (PMID 21843587, 22561550)
- ESR2 gene modified form affects the susceptibility to Tamoxifen (PMID 24169358)
- Tamoxifen binds to and results in decreased activity of ESR2 protein (PMID 21843587)
- LPO protein results in increased metabolism of Tamoxifen (PMID 7697811)
- [LPO protein results in increased metabolism of Tamoxifen] which results in increased abundance of N-desmethyltamoxifen (PMID 7697811)
- Tamoxifen inhibits the reaction [TNF protein results in increased activity of [NFKB1 protein binds to NFKB1 protein]] (PMID 12032862)
- Tamoxifen promotes the reaction [TNF protein results in increased activity of [NFKB1 protein binds to RELA protein]] (PMID 12032862)
- Tamoxifen affects the localization of and results in decreased phosphorylation of NOS3 protein (PMID 23531514)
- S100P protein results in decreased susceptibility to Tamoxifen (PMID 27580430)
- Tamoxifen promotes the reaction [TNF protein results in increased expression of SOD2 mRNA] (PMID 12032862)
- Tamoxifen promotes the reaction [TNF protein results in increased expression of SOD2 protein] (PMID 12032862)

Effects on cell and tissue processes:
- Tamoxifen results in decreased cell population proliferation, in Larynx, Tumor Cells, Cultured (PMID 14649542)
- Tamoxifen results in decreased cell population proliferation, in Larynx, Cell Line, Tumor (PMID 14649542)
- Tamoxifen results in increased positive regulation of intracellular estrogen receptor signaling pathway (PMID 30192161)
